One subsystem of OptFlux repository model iCyc792, a genome-scale metabolic model of an organism that the file does not name: 2 reactions and 1 gene.
The model file names no subsystems; reactions are grouped by the subsystem or pathway that their identifiers have in BiGG, VMH, KEGG or MetaCyc, so a group may be only a fragment of its pathway.

1. squalene mutase (cyclizing), EC 5.4.99.17
   Supraene → Diploptene  (cytosol)
   Genes: PCC7424_3320

2. squalene mutase (cyclizing), EC 5.4.99.17
   H2O + Supraene → 22-Hopanol  (cytosol)
   Genes: PCC7424_3320

Subsystem: Sesquiterpenoid and triterpenoid biosynthesis